MNXR192940: oxazoline dehydrogenase

Reaction: a [protein]-(S)-2-(C-substituted-aminomethyl)-4-acyl-1,3-oxazole (MNXM1134686) + H2O2 (MNXM732620) = a [protein]-(S,S)-2-(C-substituted-aminomethyl)-4-acyl-2-oxazoline (MNXM1134687) + O2 (MNXM735438)
Mass and charge balanced.
Compounds:
- a [protein]-(S)-2-(C-substituted-aminomethyl)-4-acyl-1,3-oxazole (MNXM1134686; metacycM:Protein-Oxazole), C5H3N2O2*3, charge 0, SMILES [*]N[C@@H]([*])C1=NC(C([*])=O)=CO1
- H2O2 (MNXM732620; chebi:16240), H2O2, charge 0, SMILES [H]OO[H]
- a [protein]-(S,S)-2-(C-substituted-aminomethyl)-4-acyl-2-oxazoline (MNXM1134687; metacycM:Protein-Oxazoline), C5H5N2O2*3, charge 0, SMILES [*]N[C@@H]([*])C1=N[C@H](C([*])=O)CO1
- O2 (MNXM735438; chebi:15379), O2, charge 0, SMILES O=O
EC numbers: 1.3.3.16 (oxazoline dehydrogenase)

The same reaction in each source database:
- MetaCyc RXN-21187: a [protein]-(S,S)-2-(C-substituted-aminomethyl)-4-acyl-2-oxazoline + dioxygen => a [protein]-(S)-2-(C-substituted-aminomethyl)-4-acyl-1,3-oxazole + hydrogen peroxide
